Compound: Glutinosone
KEGG compound C09673

## Properties
  Formula: C14H20O2
  Exact mass: 220.1463
  Mol weight: 220.31

## Classification
  Phytochemical compounds > Terpenoids > Sesquiterpenoids (C15) > Others

## Cross-references
  CAS: 55051-94-0
  PubChem: 11863
  KNApSAcK: C00003135
  NIKKAJI: J12.405B
